# 3-oxoadipyl-CoA thiolase
KEGG ortholog K07823
Symbol: pcaF
EC: 2.3.1.174

Reactions catalysed:
* Succinyl-CoA + Acetyl-CoA <=> CoA + 3-Oxoadipyl-CoA (R00829)

Pathways:
* Benzoate degradation (map00362)
* Microbial metabolism in diverse environments (map01120)

Functional classification:
* Enzymes > 2. Transferases > 2.3  Acyltransferases > 2.3.1  Transferring groups other than aminoacyl groups > 2.3.1.174  3-oxoadipyl-CoA thiolase

Genes in model organisms:
* Pseudomonas aeruginosa PAO1: pcaF

Cross-references:
* COG: COG0183
* GO: 0033812

References:
* Gobel M et al. Degradation of aromatics and chloroaromatics by Pseudomonas sp. strain B13: cloning, characterization, and analysis of sequences encoding 3-oxoadipate:succinyl-coenzyme A (CoA) transferase and 3-oxoadipyl-CoA thiolase. J Bacteriol 184:216-23 (2002) doi:10.1128/JB.184.1.216-223.2002
